# PBXIP1
Type: protein
Organism: Homo sapiens
Identifier: Q96AQ6
Protein name: Pre-B-cell leukemia transcription factor-interacting protein 1

Curated causal relations that act on it:
IKBKE (Inhibitor of nuclear factor kappa-B kinase subunit epsilon) destabilizes PBXIP1 by phosphorylation at Ser147 (REEGRCSsSDDDTDV).
  Evidence (PMID 24488098; Homo sapiens, HEK-293 cell): Accordingly, we identified the microtubule-associated HPIP, a positive regulator of oncogenic AKT signaling, as a novel MDM2 substrate. MDM2-dependent HPIP degradation occurs in breast cancer cells on its phosphorylation by the estrogen-activated kinase TBK1.

TBK1 (Serine/threonine-protein kinase TBK1) destabilizes PBXIP1 by phosphorylation at Ser147 (REEGRCSsSDDDTDV).
  Evidence (PMID 24488098; Homo sapiens, HEK-293 cell; done): MDM2-dependent HPIP degradation occurs in breast cancer cells on its phosphorylation by the estrogen-activated kinase TBK1. Phosphorylation of HPIP on serine 147 by TBK1 promotes E2-mediated GREB1 expression.
  Evidence (PMID 24488098; Homo sapiens, HEK-293 cell): Phosphorylation of HPIP on serine 147 by TBK1 promotes E2-mediated GREB1 expression. Accordingly, we identified the microtubule-associated HPIP, a positive regulator of oncogenic AKT signaling, as a novel MDM2 substrate. MDM2-dependent HPIP degradation occurs in breast cancer cells on its phosphorylation by the estrogen-activated kinase TBK1.

MDM2 (E3 ubiquitin-protein ligase Mdm2) destabilizes PBXIP1 by polyubiquitination.
  Evidence (PMID 24488098; Homo sapiens, MCF-7 cell): . Accordingly, we identified the microtubule-associated HPIP, a positive regulator of oncogenic AKT signaling, as a novel MDM2 substrate. MDM2-dependent HPIP degradation occurs in breast cancer cells on its phosphorylation by the estrogen-activated kinase TBK1.